OptFlux repository model iCyh755: Reactions with no subsystem (part 2 of 2)
Organism: an organism that the file does not name
258 reactions and 157 genes.

103. Lysophospholipase L2 (2-acylglycerophosphotidate, n-C14:0), EC 3.1.1.5
   H2O + 2-tetradecanoyl-sn-glycerol 3-phosphate ⇌ H+ + Glycerol-3-phosphate + Myristic acid  (cytosol)
   Genes: Cyan8802_2699

104. Lysophospholipase L2 (2-acylglycerophosphotidate, n-C16:0), EC 3.1.1.5
   H2O + 2-hexadecanoyl-sn-glycerol 3-phosphate ⇌ H+ + Glycerol-3-phosphate + Palmitate  (cytosol)
   Genes: Cyan8802_2699

105. Lysophospholipase L2 (2-acylglycerophosphotidate, n-C16:1), EC 3.1.1.5
   H2O + 2-hexadec-9-enoyl-sn-glycerol 3-phosphate ⇌ H+ + Glycerol-3-phosphate + hexadecenoate  (cytosol)
   Genes: Cyan8802_2699

106. Lysophospholipase L2 (2-acylglycerophosphotidate, n-C18:0), EC 3.1.1.5
   H2O + 2-octadecanoyl-sn-glycerol 3-phosphate ⇌ H+ + Glycerol-3-phosphate + ocdca  (cytosol)
   Genes: Cyan8802_2699

107. Lysophospholipase L2 (2-acylglycerophosphotidate, n-C18:1), EC 3.1.1.5
   H2O + 2-octadec-11-enoyl-sn-glycerol 3-phosphate ⇌ H+ + Glycerol-3-phosphate + octadecenoate  (cytosol)
   Genes: Cyan8802_2699

108. fatty-acid--CoA ligase (octadecenoate), EC 6.2.1.3
   H+ + ATP + CoA + octadecenoate → PPi + AMP + Octadecenoyl-CoA  (cytosol)
   Genes: Cyan8802_0339 or Cyan8802_1861 or Cyan8802_1865 or Cyan8802_2184 or Cyan8802_3090 or Cyan8802_3092 or Cyan8802_3094 or Cyan8802_3097 or Cyan8802_3737 or Cyan8802_3739 or Cyan8802_3740 or Cyan8802_3741 or Cyan8802_4074

109. Lysophospholipase L1 (2-acylglycerophosphoethanolamine, n-C18:1) (periplasm), EC 3.1.1.5
   H2O + L-2-Lysophosphatidylethanolamine ⇌ H+ + octadecenoate + Glycerophosphoethanolamine  (cytosol)
   Genes: Cyan8802_2699

110. Lysophospholipase L1 (2-acylglycerophosphoethanolamine, n-C12:0) (periplasm), EC 3.1.1.5
   H2O + 1-Acyl-sn-glycero-3-phosphoethanolamine dodecanoyl ⇌ H+ + ddca + Glycerophosphoethanolamine  (cytosol)
   Genes: Cyan8802_2699

111. Lysophospholipase L1 (2-acylglycerophosphoethanolamine, n-C14:0) (periplasm), EC 3.1.1.5
   H2O + 1-Acyl-sn-glycero-3-phosphoethanolamine tetradecanoyl ⇌ H+ + Myristic acid + Glycerophosphoethanolamine  (cytosol)
   Genes: Cyan8802_2699

112. Lysophospholipase L1 (2-acylglycerophosphoethanolamine, n-C14:1) (periplasm), EC 3.1.1.5
   H2O + 1-Acyl-sn-glycero-3-phosphoethanolamine tetradec-7-enoyl ⇌ H+ + tetradecenoate + Glycerophosphoethanolamine  (cytosol)
   Genes: Cyan8802_2699

113. Lysophospholipase L1 (2-acylglycerophosphoethanolamine, n-C16:0) (periplasm), EC 3.1.1.5
   H2O + 1-Acyl-sn-glycero-3-phosphoethanolamine hexadecanoyl ⇌ H+ + Palmitate + Glycerophosphoethanolamine  (cytosol)
   Genes: Cyan8802_2699

114. Lysophospholipase L1 (2-acylglycerophosphoglycerol, n-C16:0) (periplasm), EC 3.1.1.5
   H2O + 1-Acyl-sn-glycero-3-phosphoglycerol hexadecanoyl ⇌ H+ + Palmitate + Glycerophosphoglycerol  (cytosol)
   Genes: Cyan8802_2699

115. Lysophospholipase L2 (2-acylglycerophosphoethanolamine, n-C16:0), EC 3.1.1.5
   H2O + 2-Acyl-sn-glycero-3-phosphoethanolamine (n-C16:0) ⇌ H+ + Palmitate + Glycerophosphoethanolamine  (cytosol)
   Genes: Cyan8802_2699

116. Lysophospholipase L2 (2-acylglycerophosphoglycerol, n-C16:0), EC 3.1.1.5
   H2O + 2-Acyl-sn-glycero-3-phosphoglycerol hexadecanoyl ⇌ H+ + Palmitate + Glycerophosphoglycerol  (cytosol)
   Genes: Cyan8802_2699

117. Glycerophosphodiester phosphodiesterase (Glycerophosphoglycerol), EC 3.1.4.46
   H2O + Glycerophosphoglycerol → Glycerol-3-phosphate + Glycerol  (cytosol)
   Genes: Cyan8802_1101 or Cyan8802_4238

118. Lysophospholipase L1 (2-acylglycerophosphoglycerol, n-C12:0) (periplasm), EC 3.1.1.5
   H2O + 1-Acyl-sn-glycero-3-phosphoglycerol dodecanoyl ⇌ H+ + ddca + Glycerophosphoglycerol  (cytosol)
   Genes: Cyan8802_2699

119. Lysophospholipase L2 (2-acylglycerophosphoethanolamine, n-C12:0), EC 3.1.1.5
   H2O + 2-Acyl-sn-glycero-3-phosphoethanolamine dodecanoyl ⇌ H+ + ddca + Glycerophosphoethanolamine  (cytosol)
   Genes: Cyan8802_2699

120. Lysophospholipase L1 (2-acylglycerophosphoethanolamine, n-C16:1) (periplasm), EC 3.1.1.5
   H2O + 1-Acyl-sn-glycero-3-phosphoethanolamine hexadec-9-enoyl ⇌ H+ + hexadecenoate + Glycerophosphoethanolamine  (cytosol)
   Genes: Cyan8802_2699

121. Lysophospholipase L2 (2-acylglycerophosphoethanolamine, n-C14:0), EC 3.1.1.5
   H2O + 2-Acyl-sn-glycero-3-phosphoethanolamine tetradecanoyl ⇌ H+ + Myristic acid + Glycerophosphoethanolamine  (cytosol)
   Genes: Cyan8802_2699

122. Lysophospholipase L2 (2-acylglycerophosphoethanolamine, n-C16:1), EC 3.1.1.5
   H2O + 2-Acyl-sn-glycero-3-phosphoethanolamine hexadec-9-enoyl ⇌ H+ + hexadecenoate + Glycerophosphoethanolamine  (cytosol)
   Genes: Cyan8802_2699

123. Lysophospholipase L2 (2-acylglycerophosphoethanolamine, n-C18:0), EC 3.1.1.5
   H2O + 2-Acyl-sn-glycero-3-phosphoethanolamine (n-C18:0) ⇌ H+ + ocdca + Glycerophosphoethanolamine  (cytosol)
   Genes: Cyan8802_2699

124. Lysophospholipase L2 (2-acylglycerophosphoethanolamine, n-C18:1), EC 3.1.1.5
   H2O + 2-Acyl-sn-glycero-3-phosphoethanolamine octadec-11-enoyl ⇌ H+ + octadecenoate + Glycerophosphoethanolamine  (cytosol)
   Genes: Cyan8802_2699

125. Lysophospholipase L1 (2-acylglycerophosphoglycerol, n-C18:1) (periplasm), EC 3.1.1.5
   H2O + 1-Acyl-sn-glycero-3-phosphoglycerol octadec-11-enoyl ⇌ H+ + octadecenoate + Glycerophosphoglycerol  (cytosol)
   Genes: Cyan8802_2699

126. Lysophospholipase L1 (2-acylglycerophosphoglycerol, n-C14:0) (periplasm), EC 3.1.1.5
   H2O + 1-Acyl-sn-glycero-3-phosphoglycerol tetradecanoyl ⇌ H+ + Myristic acid + Glycerophosphoglycerol  (cytosol)
   Genes: Cyan8802_2699

127. Lysophospholipase L1 (2-acylglycerophosphoglycerol, n-C14:1) (periplasm), EC 3.1.1.5
   H2O + 1-Acyl-sn-glycero-3-phosphoglycerol tetradec-7-enoyl ⇌ H+ + tetradecenoate + Glycerophosphoglycerol  (cytosol)
   Genes: Cyan8802_2699

128. Lysophospholipase L1 (2-acylglycerophosphoglycerol, n-C16:1) (periplasm), EC 3.1.1.5
   H2O + 1-Acyl-sn-glycero-3-phosphoglycerol hexadec-9-enoyl ⇌ H+ + hexadecenoate + Glycerophosphoglycerol  (cytosol)
   Genes: Cyan8802_2699

129. Lysophospholipase L1 (2-acylglycerophosphoglycerol, n-C18:0) (periplasm), EC 3.1.1.5
   H2O + 1-Acyl-sn-glycero-3-phosphoglycerol octadecanoyl ⇌ H+ + ocdca + Glycerophosphoglycerol  (cytosol)
   Genes: Cyan8802_2699

130. Lysophospholipase L2 (2-acylglycerophosphoglycerol, n-C18:0), EC 3.1.1.5
   H2O + 2-Acyl-sn-glycero-3-phosphoglycerol octadecanoyl ⇌ H+ + ocdca + Glycerophosphoglycerol  (cytosol)
   Genes: Cyan8802_2699

131. Lysophospholipase L2 (2-acylglycerophosphoglycerol, n-C12:0), EC 3.1.1.5
   H2O + 2-Acyl-sn-glycero-3-phosphoglycerol dodecanoyl ⇌ H+ + ddca + Glycerophosphoglycerol  (cytosol)
   Genes: Cyan8802_2699

132. Lysophospholipase L2 (2-acylglycerophosphoglycerol, n-C14:0), EC 3.1.1.5
   H2O + 2-Acyl-sn-glycero-3-phosphoglycerol tetradecanoyl ⇌ H+ + Myristic acid + Glycerophosphoglycerol  (cytosol)
   Genes: Cyan8802_2699

133. Lysophospholipase L2 (2-acylglycerophosphoglycerol, n-C16:1), EC 3.1.1.5
   H2O + 2-Acyl-sn-glycero-3-phosphoglycerol hexadec-9-enoyl ⇌ H+ + hexadecenoate + Glycerophosphoglycerol  (cytosol)
   Genes: Cyan8802_2699

134. Lysophospholipase L2 (2-acylglycerophosphoglycerol, n-C18:1), EC 3.1.1.5
   H2O + 2-Acyl-sn-glycero-3-phosphoglycerol octadec-11-enoyl ⇌ H+ + octadecenoate + Glycerophosphoglycerol  (cytosol)
   Genes: Cyan8802_2699

135. fatty-acid--CoA ligase (hexadecenoate), peroxisomal, EC 6.2.1.3
   H+ + ATP + CoA + hexadecenoate → PPi + AMP + Hexadecenoyl-CoA  (cytosol)
   Genes: Cyan8802_0339 or Cyan8802_1861 or Cyan8802_1865 or Cyan8802_2184 or Cyan8802_3090 or Cyan8802_3092 or Cyan8802_3094 or Cyan8802_3097 or Cyan8802_3737 or Cyan8802_3739 or Cyan8802_3740 or Cyan8802_3741 or Cyan8802_4074

136. fatty-acid--CoA ligase (tetradecenoate), peroxisomal, EC 6.2.1.3
   H+ + ATP + CoA + tetradecenoate ⇌ PPi + AMP + Tetradecenoyl-CoA  (cytosol)
   Genes: Cyan8802_0339 or Cyan8802_1861 or Cyan8802_1865 or Cyan8802_2184 or Cyan8802_3090 or Cyan8802_3092 or Cyan8802_3094 or Cyan8802_3097 or Cyan8802_3737 or Cyan8802_3739 or Cyan8802_3740 or Cyan8802_3741 or Cyan8802_4074

137. Octadecanoyl-ACP desaturase (n-C18:0ACP -> n-C18:1ACP), EC 1.14.19.2
   O2 + H+ + NADPH + Stearoyl-[acyl-carrier protein] → 2 H2O + NADP + Octadecenoyl-ACP  (cytosol)
   Genes: Cyan8802_0662

138. Octadecenoyl-ACP desaturase (n-C18:1ACP -> n-C18:2ACP)
   O2 + H+ + NADPH + Octadecenoyl-ACP → 2 H2O + NADP + Octadecynoyl-ACP  (cytosol)
   Genes: Cyan8802_3295

139. Octadecynoyl-ACP desaturase (n-C18:2ACP -> n-C18:3ACP)
   O2 + H+ + NADPH + Octadecynoyl-ACP → 2 H2O + NADP + alpha-Linolenoyl-ACP  (cytosol)

140. ATP:D-fructose 6-phosphotransferase, EC 2.7.1.4
   ATP + D-Fructose → ADP + D-fructose-6-phosphate  (cytosol)
   Genes: Cyan8802_1025

141. D-Mannose-6-phosphate ketol-isomerase, EC 5.3.1.8
   D-mannose-6-phosphate ⇌ D-fructose-6-phosphate  (cytosol)
   Genes: Cyan8802_1523 or Cyan8802_1143

142. D-Glucose-6-phosphate ketol-isomerase, EC 5.3.1.9
   D-glucose-6-phosphate ⇌ D-fructose-6-phosphate  (cytosol)
   Genes: Cyan8802_0452

143. Glu-tRNA(Gln):L-glutamine amido-ligase(ADP-forming), EC 6.3.5.7
   ATP + L-Glutamine + Glu-tRNA(Gln) → L-Glutamate + H+ + ADP + Phosphate + Gln-tRNA(Gln)  (cytosol)
   Genes: Cyan8802_1188 and Cyan8802_2214 and Cyan8802_2615

144. Glycerone phosphate phosphohydrolase (alkaline optimum), EC 3.1.3.1
   H2O + Glycerone-phosphate → H+ + Phosphate + Glycerone  (cytosol)
   Genes: Cyan8802_0785 or Cyan8802_2478 or Cyan8802_2010

145. 3-Phospho-D-glyceroyl phosphate phosphohydrolase, EC 3.6.1.7
   H2O + 1,3-Bisphospho-D-glycerate → 2 H+ + Phosphate + 3-Phosphoglycerate  (cytosol)
   Genes: Cyan8802_3149

146. ATP maintenance, EC 3.6.1.15
   H2O + ATP → H+ + ADP + Phosphate  (cytosol)
   Genes: Cyan8802_1396

147. erythro ethyl malate dehydrogenase, EC 1.1.1.85
   NAD + 2-Ethyl-3-hydroxysuccinate ⇌ NADH + CO2 + 2-Oxovalerate  (cytosol)
   Genes: Cyan8802_0347

148. rxn2ketob, EC 4.1.1.1
   H+ + 2-Oxovalerate → CO2 + Butanal  (cytosol)
   Genes: Cyan8802_2218

149. N-Acetylmuramoyl-Ala amidohydrolase, EC 3.5.1.28
   H2O + N-Acetylmuramoyl-Ala → L-Alanine + N-Acetyl-D-muramoate  (cytosol)
   Genes: Cyan8802_0604 or Cyan8802_3732 or Cyan8802_3053

150. g-glutamyltransferase, EC 2.3.2.2
   L-Alanine + GSH → Cys-Gly + 5-L-Glutamyl-L-alanine  (cytosol)
   Genes: Cyan8802_0533

151. biotin synthase (ala-L producing)
   Dethiobiotin + L-Cysteine ⇌ L-Alanine + 2 H+ + BIOT  (cytosol)
   Genes: Cyan8802_0141 and (Cyan8802_1092 or Cyan8802_1811 or Cyan8802_0429 or Cyan8802_4080)

152. Dethiobiotin:sulfur sulfurtransferase, EC 2.8.1.6
   Dethiobiotin + 2 S ⇌ BIOT + H2S  (cytosol)
   Genes: Cyan8802_0141

153. arsenate reductase, EC 1.20.4.1
   2 H+ + 2 GSH + Arsenate → H2O + Oxidized glutathione + Arsenite  (cytosol)
   Genes: Cyan8802_3381

154. 4a-hydroxytetrahydrobiopterin dehydratase, EC 4.2.1.96
   O2 + NH3 + (6R)-6-(L-erythro-1,2-Dihydroxypropyl)-5,6,7,8-tetrahydro-4a-hydroypterin → 2 H2O + Dihydrobiopterin  (cytosol)
   Genes: Cyan8802_0352

155. polyphosphate kinase, EC 2.7.4.1
   ATP + PPi → ADP + Triphosphate  (cytosol)
   Genes: Cyan8802_1652

156. Triphosphate phosphohydrolase, EC 3.6.1.1
   H2O + Triphosphate → Phosphate + PPi  (cytosol)
   Genes: Cyan8802_2068

157. O-Succinylbenzoyl-CoA 1,4-dihydroxy-2-naphthoate-lyase, EC 4.1.3.36
   Succinylbenzoyl-CoA → CoA + 1-4-Dihydroxy-2-naphthoate  (cytosol)
   Genes: Cyan8802_0255

158. all-trans-nonaprenyl-diphosphate synthase [geranyl-diphosphate specific], EC 2.5.1.84
   Geranyldiphosphate + 7 Isopentenyldiphosphate → 7 PPi + Solanesyl diphosphate  (cytosol)
   Genes: Cyan8802_0383

159. homogentisate solanyltransferase
   H+ + Homogentisate + Solanesyl diphosphate ⇌ CO2 + PPi + 2-methyl-6-solanyl-1,4-benzoquinone  (cytosol)
   Genes: Cyan8802_0010

160. dITP phosphohydrolase, EC 3.6.1.15
   H2O + dITP → H+ + Phosphate + dIDP  (cytosol)
   Genes: Cyan8802_1396

161. dGTP phosphohydrolase, EC 3.6.1.15
   H2O + dGTP → H+ + Phosphate + dGDP  (cytosol)
   Genes: Cyan8802_1396

162. guanylate kinase (GMP:dATP), EC 2.7.4.8
   GMP + dATP → GDP + dADP  (cytosol)
   Genes: Cyan8802_0190

163. glycogen synthase (ADPGlc), EC 2.4.1.21
   5 ADPglucose → 5 H+ + 5 ADP + Amylose  (cytosol)
   Genes: Cyan8802_1159 or Cyan8802_0872

164. 1,4-alpha-glucan branching enzyme, EC 2.4.1.18
   Amylose → Glycogen  (cytosol)
   Genes: Cyan8802_1428 or Cyan8802_0465 or Cyan8802_2403

165. Adenosine 3',5'-bisphosphate 3'(2')-phosphohydrolase, EC 3.1.3.7
   H2O + Adenosine 3-5-bisphosphate → H+ + Phosphate + AMP  (cytosol)
   Genes: Cyan8802_3617

166. Sulfate adenyltransferase, EC 2.7.7.4
   H2O + ATP + GTP + Sulfate → Phosphate + PPi + GDP + APS  (cytosol)
   Genes: Cyan8802_0573 and Cyan8802_2286

167. (R)-2-Methylmalate hydro-lyase, EC 4.2.1.35
   Citramalate ⇌ H2O + Citraconate  (cytosol)
   Genes: Cyan8802_0214 and Cyan8802_3810

168. 2-Acetolactate methylmutase, EC 1.1.1.86
   ALCTT ⇌ 2-Oxo-3-hydroxyisovalerate  (cytosol)
   Genes: Cyan8802_1020

169. (S)-2-Aceto-2-hydroxybutanoate pyruvate-lyase (carboxylating), EC 2.2.1.6
   2-Oxobutyrate + 2-Hydroxyethyl-ThPP → TPP + 2-Aceto-2-hydroxybutanoate  (cytosol)
   Genes: Cyan8802_0929

170. N-Acetyl-D-mannosamine 6-phosphate Phosphatase, EC 3.1.3.-
   H2O + N-Acetylmannosamine 6-phosphate → H+ + Phosphate + N-Acetyl-D-mannosamine  (cytosol)
   Genes: Cyan8802_2369 and Cyan8802_1407

171. Methyltransferase, EC 2.1.1.-
   S-Adenosyl-L-methionine + Tetrahydropteroyltri-L-glutamate → H+ + S-Adenosyl-homocysteine + 5-Methyltetrahydropteroyltri-L-glutamate  (cytosol)
   Genes: Cyan8802_2427 or Cyan8802_2268 or Cyan8802_2413 or Cyan8802_2128 or Cyan8802_3610

172. Hydrogenobyrinate a,c diamide synthase
   H2O + 2 ATP + 2 L-Glutamine + Hydrogenobyrinate → 2 L-Glutamate + H+ + 2 ADP + PPi + Hydrogenobyrinate diamide  (cytosol)
   Genes: Cyan8802_0442

173. Heme A synthase
   H2O + hemeO → 4 H+ + hemeA  (cytosol)
   Genes: Cyan8802_0254

174. Nucleoside triphosphate pyrophosphorylase (datp), EC 3.6.1.-
   H2O + dATP → H+ + PPi + dAMP  (cytosol)
   Genes: Cyan8802_0194

175. Nucleoside triphosphate pyrophosphorylase (dttp), EC 3.6.1.-
   H2O + TTP → H+ + PPi + dTMP  (cytosol)
   Genes: Cyan8802_0194

176. phosphoribosylaminoimidazole carboxylase (ATP-dependent)
   H2O + ATP + CO2 + AIR → 2 H+ + ADP + Phosphate + 5'-Phosphoribosyl-4-carboxy-5-aminoimidazole  (cytosol)
   Genes: Cyan8802_2954 and Cyan8802_0591

177. thiazole phosphate synthesis
   ATP + L-Cysteine + 1-deoxy-D-xylulose5-phosphate + L-Tyrosine → H2O + L-Alanine + H+ + CO2 + PPi + AMP + 4-Methyl-5--2-phosphoethyl-thiazole + 4-Hydroxy-benzylalcohol  (cytosol)
   Genes: Cyan8802_4149

178. 4-amino-5-hydroxymethyl-2-methylpyrimidine synthetase
   H2O + AIR → 0.5 O2 + 2 H+ + Phosphate + Glycolaldehyde + Toxopyrimidine  (cytosol)
   Genes: Cyan8802_3442

179. NADH:ubiquinone oxidoreductase, EC 1.6.5.3
   NADH + H+ + Q → NAD + QH2  (cytosol)
   Genes: Cyan8802_0586 and Cyan8802_0585 and Cyan8802_0584 and (Cyan8802_2038 or Cyan8802_3891)

180. tRNA-uridine uracilmutase, EC 5.4.99.12
   tRNA uridine → tRNA pseudouridine  (cytosol)
   Genes: Cyan8802_0223

181. 2-Methylpropanoyl-CoA:oxygen 2,3-oxidoreductase, EC 1.3.99.2
   O2 + 2 Isobutyryl-CoA → 2 H2O + 2 Methacrylyl-CoA  (cytosol)
   Genes: Cyan8802_0026

182. Biotin synthase, EC 2.8.1.6
   Dethiobiotin + S-Adenosyl-L-methionine + S → H+ + BIOT + L-Methionine + 5'-Deoxyadenosine  (cytosol)
   Genes: Cyan8802_0141

183. L-methionine:thioredoxin-disulfide S-oxidoreductase, EC 1.8.4.11
   H2O + L-Methionine + trdox ⇌ trdrd + L-Methionine (S)-S-oxide  (cytosol)
   Genes: Cyan8802_2260

184. peptide-L-methionine:thioredoxin-disulfide S-oxidoreductase, EC 1.8.4.11
   H2O + trdox + Peptide-L-methionine ⇌ trdrd + Peptide-L-methionine (S)-S-oxide  (cytosol)
   Genes: Cyan8802_2260

185. FACOAL170(ISO), EC 6.2.1.3
   H+ + ATP + CoA + fa11 → PPi + AMP + fa11coa  (cytosol)
   Genes: Cyan8802_0339 or Cyan8802_1861 or Cyan8802_1865 or Cyan8802_2184 or Cyan8802_3090 or Cyan8802_3092 or Cyan8802_3094 or Cyan8802_3097 or Cyan8802_3737 or Cyan8802_3739 or Cyan8802_3740 or Cyan8802_3741 or Cyan8802_4074

186. FACOAL170(anteiso), EC 6.2.1.3
   H+ + ATP + CoA + fa12 → PPi + AMP + fa12coa  (cytosol)
   Genes: Cyan8802_0339 or Cyan8802_1861 or Cyan8802_1865 or Cyan8802_2184 or Cyan8802_3090 or Cyan8802_3092 or Cyan8802_3094 or Cyan8802_3097 or Cyan8802_3737 or Cyan8802_3739 or Cyan8802_3740 or Cyan8802_3741 or Cyan8802_4074

187. FACOAL160(ISO), EC 6.2.1.3
   H+ + ATP + CoA + fa6 → PPi + AMP + fa6coa  (cytosol)
   Genes: Cyan8802_0339 or Cyan8802_1861 or Cyan8802_1865 or Cyan8802_2184 or Cyan8802_3090 or Cyan8802_3092 or Cyan8802_3094 or Cyan8802_3097 or Cyan8802_3737 or Cyan8802_3739 or Cyan8802_3740 or Cyan8802_3741 or Cyan8802_4074

188. FACOAL150(ISO), EC 6.2.1.3
   H+ + ATP + CoA + fa3 → PPi + AMP + fa3coa  (cytosol)
   Genes: Cyan8802_0339 or Cyan8802_1861 or Cyan8802_1865 or Cyan8802_2184 or Cyan8802_3090 or Cyan8802_3092 or Cyan8802_3094 or Cyan8802_3097 or Cyan8802_3737 or Cyan8802_3739 or Cyan8802_3740 or Cyan8802_3741 or Cyan8802_4074

189. FACOAL150(anteiso), EC 6.2.1.3
   H+ + ATP + CoA + fa4 → PPi + AMP + fa4coa  (cytosol)
   Genes: Cyan8802_0339 or Cyan8802_1861 or Cyan8802_1865 or Cyan8802_2184 or Cyan8802_3090 or Cyan8802_3092 or Cyan8802_3094 or Cyan8802_3097 or Cyan8802_3737 or Cyan8802_3739 or Cyan8802_3740 or Cyan8802_3741 or Cyan8802_4074

190. FACOAL140(ISO), EC 6.2.1.3
   H+ + ATP + CoA + fa1 → PPi + AMP + fa1coa  (cytosol)
   Genes: Cyan8802_0339 or Cyan8802_1861 or Cyan8802_1865 or Cyan8802_2184 or Cyan8802_3090 or Cyan8802_3092 or Cyan8802_3094 or Cyan8802_3097 or Cyan8802_3737 or Cyan8802_3739 or Cyan8802_3740 or Cyan8802_3741 or Cyan8802_4074

191. fatty-acid--CoA ligase (n-C26:0), peroxisomal, EC 6.2.1.3
   H+ + ATP + CoA + hexacosanoate → PPi + AMP + Hexacosanoyl-CoA  (cytosol)
   Genes: Cyan8802_0339 or Cyan8802_1861 or Cyan8802_1865 or Cyan8802_2184 or Cyan8802_3090 or Cyan8802_3092 or Cyan8802_3094 or Cyan8802_3097 or Cyan8802_3737 or Cyan8802_3739 or Cyan8802_3740 or Cyan8802_3741 or Cyan8802_4074

192. fatty-acid--CoA ligase (n-C24:0), peroxisomal, EC 6.2.1.3
   H+ + ATP + CoA + tetracosanoate → PPi + AMP + Lignoceroyl-CoA  (cytosol)
   Genes: Cyan8802_0339 or Cyan8802_1861 or Cyan8802_1865 or Cyan8802_2184 or Cyan8802_3090 or Cyan8802_3092 or Cyan8802_3094 or Cyan8802_3097 or Cyan8802_3737 or Cyan8802_3739 or Cyan8802_3740 or Cyan8802_3741 or Cyan8802_4074

193. fatty-acid--CoA ligase (octadecynoate), EC 6.2.1.3
   H+ + ATP + CoA + octadecynoate → PPi + AMP + Octadecynoyl-CoA  (cytosol)
   Genes: Cyan8802_0339 or Cyan8802_1861 or Cyan8802_1865 or Cyan8802_2184 or Cyan8802_3090 or Cyan8802_3092 or Cyan8802_3094 or Cyan8802_3097 or Cyan8802_3737 or Cyan8802_3739 or Cyan8802_3740 or Cyan8802_3741 or Cyan8802_4074

194. fatty-acid--CoA ligase (Iso-C16:1), EC 6.2.1.3
   ATP + CoA + Fatty acid (Iso-C16:1) ⇌ PPi + AMP + Iso-C16:1 CoA  (cytosol)
   Genes: Cyan8802_0339 or Cyan8802_1861 or Cyan8802_1865 or Cyan8802_2184 or Cyan8802_3090 or Cyan8802_3092 or Cyan8802_3094 or Cyan8802_3097 or Cyan8802_3737 or Cyan8802_3739 or Cyan8802_3740 or Cyan8802_3741 or Cyan8802_4074

195. fatty-acid--CoA ligase (anteiso-C17:1), EC 6.2.1.3
   ATP + CoA + Fatty acid (Anteiso-C17:1) ⇌ PPi + AMP + Anteiso-C17:1 CoA  (cytosol)
   Genes: Cyan8802_0339 or Cyan8802_1861 or Cyan8802_1865 or Cyan8802_2184 or Cyan8802_3090 or Cyan8802_3092 or Cyan8802_3094 or Cyan8802_3097 or Cyan8802_3737 or Cyan8802_3739 or Cyan8802_3740 or Cyan8802_3741 or Cyan8802_4074

196. fatty-acid--CoA ligase (Iso-C17:1), EC 6.2.1.3
   ATP + CoA + Fatty acid (Iso-C17:1) ⇌ PPi + AMP + Iso-C17:1 CoA  (cytosol)
   Genes: Cyan8802_0339 or Cyan8802_1861 or Cyan8802_1865 or Cyan8802_2184 or Cyan8802_3090 or Cyan8802_3092 or Cyan8802_3094 or Cyan8802_3097 or Cyan8802_3737 or Cyan8802_3739 or Cyan8802_3740 or Cyan8802_3741 or Cyan8802_4074

197. fatty-acid--CoA ligase (Iso-C14:0), EC 6.2.1.3
   H+ + ATP + CoA + fa1 → PPi + AMP + Iso-C14:0 CoA  (cytosol)
   Genes: Cyan8802_0339 or Cyan8802_1861 or Cyan8802_1865 or Cyan8802_2184 or Cyan8802_3090 or Cyan8802_3092 or Cyan8802_3094 or Cyan8802_3097 or Cyan8802_3737 or Cyan8802_3739 or Cyan8802_3740 or Cyan8802_3741 or Cyan8802_4074

198. fatty-acid--CoA ligase (anteiso-C15:0), EC 6.2.1.3
   H+ + ATP + CoA + fa4 → PPi + AMP + Anteiso-C15:0 CoA  (cytosol)
   Genes: Cyan8802_0339 or Cyan8802_1861 or Cyan8802_1865 or Cyan8802_2184 or Cyan8802_3090 or Cyan8802_3092 or Cyan8802_3094 or Cyan8802_3097 or Cyan8802_3737 or Cyan8802_3739 or Cyan8802_3740 or Cyan8802_3741 or Cyan8802_4074

199. fatty-acid--CoA ligase (Iso-C15:0), EC 6.2.1.3
   H+ + ATP + CoA + fa3 → PPi + AMP + Iso-C15:0 CoA  (cytosol)
   Genes: Cyan8802_0339 or Cyan8802_1861 or Cyan8802_1865 or Cyan8802_2184 or Cyan8802_3090 or Cyan8802_3092 or Cyan8802_3094 or Cyan8802_3097 or Cyan8802_3737 or Cyan8802_3739 or Cyan8802_3740 or Cyan8802_3741 or Cyan8802_4074

200. fatty-acid--CoA ligase (Iso-C16:0), EC 6.2.1.3
   H+ + ATP + CoA + fa6 → PPi + AMP + Iso-C16:0 CoA  (cytosol)
   Genes: Cyan8802_0339 or Cyan8802_1861 or Cyan8802_1865 or Cyan8802_2184 or Cyan8802_3090 or Cyan8802_3092 or Cyan8802_3094 or Cyan8802_3097 or Cyan8802_3737 or Cyan8802_3739 or Cyan8802_3740 or Cyan8802_3741 or Cyan8802_4074

201. fatty-acid--CoA ligase (anteiso-C17:0), EC 6.2.1.3
   H+ + ATP + CoA + fa12 → PPi + AMP + Anteiso-C17:0 CoA  (cytosol)
   Genes: Cyan8802_0339 or Cyan8802_1861 or Cyan8802_1865 or Cyan8802_2184 or Cyan8802_3090 or Cyan8802_3092 or Cyan8802_3094 or Cyan8802_3097 or Cyan8802_3737 or Cyan8802_3739 or Cyan8802_3740 or Cyan8802_3741 or Cyan8802_4074

202. fatty-acid--CoA ligase (Iso-C17:0), EC 6.2.1.3
   H+ + ATP + CoA + fa11 → PPi + AMP + Iso-C17:0 CoA  (cytosol)
   Genes: Cyan8802_0339 or Cyan8802_1861 or Cyan8802_1865 or Cyan8802_2184 or Cyan8802_3090 or Cyan8802_3092 or Cyan8802_3094 or Cyan8802_3097 or Cyan8802_3737 or Cyan8802_3739 or Cyan8802_3740 or Cyan8802_3741 or Cyan8802_4074

203. N-Acyl-L-aspartate amidohydrolase, EC 3.5.1.15
   H2O + N-Acyl-L-aspartate → L-Aspartate + Carboxylic acid  (cytosol)
   Genes: Cyan8802_0370

204. Cyanophycin synthase (L-aspartate adding)
   L-Aspartate + ATP + L-arginine-L-aspartate monomer of cyanophycin → ADP + Phosphate + Cyanophycin monomer with aspartate  (cytosol)
   Genes: Cyan8802_0987

205. Cyanophycin synthase (L-arginine adding)
   ATP + L-Arginine + Cyanophycin monomer with aspartate → H+ + ADP + Phosphate + Cyanophycin dimer  (cytosol)
   Genes: Cyan8802_0987

206. Cyanophycinase
   H2O + Cyanophycin dimer → 2 L-arginine-L-aspartate monomer of cyanophycin  (cytosol)
   Genes: Cyan8802_0986

207. Cyanophycin monomer synthesis
   L-Aspartate + ATP + L-Arginine → ADP + Phosphate + L-arginine-L-aspartate monomer of cyanophycin  (cytosol)
   Genes: Cyan8802_0987

208. murein D,D-carboxypeptidase (murein5px4p) (periplasm), EC 3.4.16.4
   H2O + two disacharide linked murein units, pentapeptide crosslinked tetrapeptide (A2pm->D-ala) (middle of chain) ⇌ D-Alanine + two disacharide linked murein units, tetrapeptide corsslinked tetrapeptide (A2pm->D-ala) (middle of chain)  (cytosol)
   Genes: Cyan8802_0413 or Cyan8802_0897 or Cyan8802_1835 or Cyan8802_3270

209. murein D,D-carboxypeptidase (murein5px4px4p) (periplasm), EC 3.4.16.4
   H2O + three disacharide linked murein units (pentapeptide crosslinked tetrapeptide (A2pm->D-ala) tetrapeptide corsslinked tetrapeptide (A2pm->D-ala)) (middle of chain) ⇌ D-Alanine + three disacharide linked murein units (tetrapeptide crosslinked tetrapeptide (A2pm->D-ala) & tetrapeptide corsslinked tetrapeptide (A2pm->D-ala)) (middle of chain)  (cytosol)
   Genes: Cyan8802_0413 or Cyan8802_0897 or Cyan8802_1835 or Cyan8802_3270

210. murein D,D-carboxypeptidase (murein5p3p) (periplasm), EC 3.4.16.4
   D-Alanine + two linked disacharide tetrapeptide and tripeptide murein units (uncrosslinked, middle of chain) → H2O + two linked disacharide pentapeptide and tripeptide murein units (uncrosslinked, middle of chain)  (cytosol)
   Genes: Cyan8802_0413 or Cyan8802_0897 or Cyan8802_1835 or Cyan8802_3270

211. murein L,D-carboxypeptidase (murein5p5p) (periplasm), EC 3.4.17.13
   Ala-Ala + two linked disacharide pentapeptide and tripeptide murein units (uncrosslinked, middle of chain) → H2O + two linked disacharide pentapeptide murein units (uncrosslinked, middle of chain)  (cytosol)
   Genes: Cyan8802_0601 or Cyan8802_4498

212. murein D,D-carboxypeptidase (murein5p5p) (periplasm), EC 3.4.16.4
   H2O + two linked disacharide pentapeptide murein units (uncrosslinked, middle of chain) → D-Alanine + two linked disacharide pentapeptide and tetrapeptide murein units (uncrosslinked, middle of chain)  (cytosol)
   Genes: Cyan8802_0413 or Cyan8802_0897 or Cyan8802_1835 or Cyan8802_3270

213. murein L,D-carboxypeptidase (murein4p3p) (periplasm), EC 3.4.17.13
   H2O + two linked disacharide tetrapeptide and tripeptide murein units (uncrosslinked, middle of chain) ⇌ D-Alanine + two linked disacharide tripeptide murein units (uncrosslinked, middle of chain)  (cytosol)
   Genes: Cyan8802_0601 or Cyan8802_4498

214. D-alanine:oxygen oxidoreductase (deaminating), EC 1.4.3.19
   H2O + O2 + D-Alanine → NH3 + H2O2 + Pyruvate  (cytosol)
   Genes: Cyan8802_4149

215. pyruvate synthase, EC 1.2.7.1
   Pyruvate + CoA + 2 Oxidized ferredoxin → H+ + CO2 + Acetyl-CoA + 2 Reduced ferredoxin  (cytosol)
   Genes: Cyan8802_3966

216. Acetyl-CoA:kanamycin-B N6'-acetyltransferase, EC 2.3.1.82
   Acetyl-CoA + Bekanamycin → H+ + CoA + N6'-Acetylkanamycin-B  (cytosol)
   Genes: Cyan8802_0596

217. Acetyl-CoA:chloramphenicol O3-acetyltransferase, EC 2.3.1.28
   Acetyl-CoA + Chloramphenicol → CoA + Chloramphenicol 3-acetate  (cytosol)
   Genes: Cyan8802_2073

218. ferredoxin-NADP reductase, EC 1.18.1.2
   H+ + NADP + 2 Reduced ferredoxin ⇌ NADPH + 2 Oxidized ferredoxin  (cytosol)
   Genes: (Cyan8802_0554 and Cyan8802_3563) or (Cyan8802_3322 and Cyan8802_3563) or (Cyan8802_1234 and Cyan8802_3563) or (Cyan8802_1824 and Cyan8802_3563) or (Cyan8802_1088 and Cyan8802_3563) or (Cyan8802_1086 and Cyan8802_3563)

219. Uptake Hydrogenase, EC 1.12.7.2
   2 Oxidized ferredoxin + H2 → 2 H+ + 2 Reduced ferredoxin  (cytosol)
   Genes: Cyan8802_2907 and Cyan8802_2908

220. ferredoxin-sulfite reductase, EC 1.8.7.1
   7 H+ + Sulfite + 6 Reduced ferredoxin → 3 H2O + H2S + 6 Oxidized ferredoxin  (cytosol)
   Genes: Cyan8802_1667

221. Oxygen Independent coproporphyrinogen-III oxidase
   2 NADPH + 2 S-Adenosyl-L-methionine + 4 Oxidized ferredoxin + CoproporphyrinogenIII → 2 H+ + 2 CO2 + 2 NADP + 2 L-Methionine + 4 Reduced ferredoxin + ProtoporphyrinogenIX + 2 5'-Deoxyadenosine  (cytosol)
   Genes: Cyan8802_0099 or Cyan8802_3505

222. protoporphyrinogen oxidase (aerobic), EC 1.3.3.4
   1.5 O2 + ProtoporphyrinogenIX → 3 H2O + Protoporphyrin  (cytosol)
   Genes: Cyan8802_3178

223. Mehler reaction, ferredoxin dependent
   O2 + 4 H+ + 4 Reduced ferredoxin → 2 H2O + 4 Oxidized ferredoxin  (cytosol)
   Genes: Cyan8802_0834 and Cyan8802_0685

224. murein D,D-carboxypeptidase (murein5p4p) (periplasm), EC 3.4.16.4
   H2O + two linked disacharide pentapeptide and tetrapeptide murein units (uncrosslinked, middle of chain) → D-Alanine + two linked disacharide tetrapeptide murein units (uncrosslinked, middle of chain)  (cytosol)
   Genes: Cyan8802_0413 or Cyan8802_0897 or Cyan8802_1835 or Cyan8802_3270

225. murein L,D-carboxypeptidase (murein4p4p) (periplasm), EC 3.4.17.13
   H2O + two linked disacharide tetrapeptide murein units (uncrosslinked, middle of chain) → D-Alanine + two linked disacharide tetrapeptide and tripeptide murein units (uncrosslinked, middle of chain)  (cytosol)
   Genes: Cyan8802_0601 or Cyan8802_4498

226. murein L,D-carboxypeptidase (murein5px4p) (periplasm), EC 3.4.17.13
   H2O + two disacharide linked murein units, pentapeptide crosslinked tetrapeptide (A2pm->D-ala) (middle of chain) ⇌ Ala-Ala + two disacharide linked murein units, tripeptide crosslinked tetrapeptide (A2pm->D-ala) (middle of chain)  (cytosol)
   Genes: Cyan8802_0601 or Cyan8802_4498

227. murein L,D-carboxypeptidase (murein5px3p) (periplasm), EC 3.4.17.13
   H2O + two disacharide linked murein units, pentapeptide corsslinked tripeptide (A2pm->A2pm) (middle of chain) ⇌ Ala-Ala + two disacharide linked murein units, tripeptide crosslinked tripeptide (A2pm->A2pm) (middle of chain)  (cytosol)
   Genes: Cyan8802_0601 or Cyan8802_4498

228. 7,8-Dihydrobiopterin:NADP+ oxidoreductase, EC 1.1.1.153
   NADP + 7,8-Dihydrobiopterin ⇌ H+ + NADPH + Sepiapterin  (cytosol)
   Genes: Cyan8802_0938

229. sn-Glycero-3-phospho-1-inositol glycerophosphohydrolase, EC 3.1.4.46
   H2O + sn-glycero-3-Phospho-1-inositol → Glycerol-3-phosphate + L-Inositol  (cytosol)
   Genes: Cyan8802_1101 or Cyan8802_4238

230. Glycerophosphodiester phosphodiesterase (Glycerophosphoserine), EC 3.1.4.46
   H2O + Glycerophosphoserine → Glycerol-3-phosphate + L-Serine  (cytosol)
   Genes: Cyan8802_1101 or Cyan8802_4238

231. 3-phytase, EC 3.1.3.8
   H2O + Phytate → H+ + Phosphate + Inositol 1,3,4,5,6-pentakisphosphate  (cytosol)
   Genes: Cyan8802_1103

232. N-Acyl-L-amino-acid amidohydrolase, EC 3.5.1.14
   H2O + N-Acyl-L-amino acid → H+ + Carboxylic acid + L-Amino acid  (cytosol)
   Genes: Cyan8802_1205

233. rxn11599, EC 3.5.2.6
   H2O + Penicillin G → H+ + Benzylpenicilloic acid  (cytosol)
   Genes: Cyan8802_1634

234. Amylomaltase (maltohexaose), EC 2.4.1.25
   Maltose + Maltohexaose ⇌ D-Glucose + Maltoheptaose  (cytosol)
   Genes: Cyan8802_1708

235. Protein arginine iminohydrolase, EC 3.5.3.15
   H2O + L-Arginyl-protein ⇌ NH3 + Protein L-citrulline  (cytosol)
   Genes: Cyan8802_2173

236. 1-(1-Alkenyl)-sn-glycero-3-phosphocholine acylhydrolase, EC 3.1.1.5
   H2O + 1-Alkenylglycerophosphocholine → H+ + Glycerophosphocholine + Alkenate  (cytosol)
   Genes: Cyan8802_2699

237. Lysophospholipase L1 (2-acylglycerophosphotidate, n-C14:1) (periplasm), EC 3.1.1.5
   H2O + 1-tetradec-7-enoyl-sn-glycerol 3-phosphate → H+ + Glycerol-3-phosphate + tetradecenoate  (cytosol)
   Genes: Cyan8802_2699

238. Lysophospholipase L2 (2-acylglycerophosphotidate, n-C14:1), EC 3.1.1.5
   H2O + 2-tetradec-7-enoyl-sn-glycerol 3-phosphate → H+ + Glycerol-3-phosphate + tetradecenoate  (cytosol)
   Genes: Cyan8802_2699

239. Lysophospholipase L2 (2-acylglycerophosphoethanolamine, n-C14:1), EC 3.1.1.5
   H2O + 2-Acyl-sn-glycero-3-phosphoethanolamine tetradec-7-enoyl → H+ + tetradecenoate + Glycerophosphoethanolamine  (cytosol)
   Genes: Cyan8802_2699

240. Lysophospholipase L2 (2-acylglycerophosphoglycerol, n-C14:1), EC 3.1.1.5
   H2O + 2-Acyl-sn-glycero-3-phosphoglycerol tetradec-7-enoyl → H+ + tetradecenoate + Glycerophosphoglycerol  (cytosol)
   Genes: Cyan8802_2699

241. tRNA-guanine:queuine tRNA-ribosyltransferase, EC 2.4.2.29
   Base Q + tRNA guanine ⇌ H+ + Guanine + tRNA queuine  (cytosol)
   Genes: Cyan8802_3305

242. L-lysine:oxygen 6-oxidoreductase (deaminating), EC 1.4.3.20
   H2O + O2 + L-Lysine → NH3 + H2O2 + 2-Aminoadipate 6-semialdehyde  (cytosol)
   Genes: Cyan8802_3478

243. N-ethylglycine:oxygen oxidoreductase (deaminating), EC 1.4.3.19
   H2O + O2 + N-Ethylglycine → H2O2 + Glyoxalate + Ethylamine  (cytosol)
   Genes: Cyan8802_4149

244. sarcosine:oxygen oxidoreductase (deaminating), EC 1.4.3.19
   H2O + O2 + Sarcosine → H2O2 + Glyoxalate + Methanamine  (cytosol)
   Genes: Cyan8802_4149

245. alpha-amylase, EC 3.2.1.1
   Starch ⇌ Dextrin  (cytosol)
   Genes: Cyan8802_4198

246. Plastoquinol:oxidized-plastocyanin oxidoreductase, EC 1.10.9.1
   2 Oxidized plastocyanin + Plastoquinol-9 ⇌ Plastoquinone A + 2 Reduced plastocyanin  (cytosol)

247. rxn11573
   Lycopene → beta-Carotene  (cytosol)

248. rxn2ketop, EC 4.1.1.1
   H+ + 2-Oxobutyrate → CO2 + Propanal  (cytosol)
   Genes: Cyan8802_2218

249. Propanol dehydrogenase, EC 1.1.1.2
   NADH + H+ + Propanal ⇌ NAD + Optal  (cytosol)
   Genes: Cyan8802_2527

250. rxn02527p, EC 1.1.1.-
   NADH + H+ + Propanal ⇌ NAD + Optal  (cytosol)
   Genes: Cyan8802_1475

251. rxn02528p, EC 1.1.1.-
   H+ + NADPH + Propanal ⇌ NADP + Optal  (cytosol)
   Genes: Cyan8802_1475

252. 5-Methyltetrahyfrofolate:(acceptor) oxidoreductase, EC 1.5.1.20
   FADH2 + 5-10-Methylenetetrahydrofolate ⇌ FAD + 5-Methyltetrahydrofolate  (cytosol)
   Genes: Cyan8802_2074

253. glycine-cleavage system (lipoamide) irreversible, mitochondrial, EC 2.1.2.10
   Tetrahydrofolate + S-aminomethyldihydrolipoamide → NH3 + 5-10-Methylenetetrahydrofolate + Dihydrolipoamide  (cytosol)
   Genes: Cyan8802_1300 and Cyan8802_2557 and Cyan8802_3968 and (Cyan8802_0061 or Cyan8802_3874)

254. Dihydrolipoamide:NAD+ oxidoreductase, EC 1.8.1.4
   NAD + Dihydrolipoamide ⇌ NADH + H+ + Lipoamide  (cytosol)
   Genes: Cyan8802_3968

255. glycine-cleavage complex (lipoamide), mitochondrial, EC 1.4.4.2
   H+ + Glycine + Lipoamide ⇌ CO2 + S-aminomethyldihydrolipoamide  (cytosol)
   Genes: Cyan8802_2557

256. Dihydrolipoamide:FAD+ oxidoreductase, EC 1.8.1.4
   FAD + Dihydrolipoamide ⇌ H+ + FADH2 + Lipoamide  (cytosol)
   Genes: Cyan8802_3968

257. (S)-2-methylbutanoyl-CoA:acceptor 2,3-oxidoreductase, EC 1.3.99.2
   FADH2 + Tiglyl-CoA → FAD + 2-Methylbutyryl-CoA  (cytosol)
   Genes: Cyan8802_0026

258. (S)-2-methylbutanoyl-CoA:oxygen 2,3-oxidoreductase, EC 1.3.99.2
   O2 + 2 2-Methylbutyryl-CoA → 2 H2O + 2 Tiglyl-CoA  (cytosol)
   Genes: Cyan8802_0026